Pathway figure: The mechanism of Xe-Cdc25A degradation and cell cycle arrest induced by the ERK pathway
Paper: The Extracellular Signal-regulated Kinase–Mitogen-activated Protein Kinase Pathway Phosphorylates and Targets Cdc25A for SCFβ-TrCP-dependent Degradation for Cell Cycle Arrest. Michitaka Isoda, et al. Mol Biol Cell. 2009 Apr 15;20(8):2186-2195. PMC2669026, F7
Candidate Homo sapiens genes, from OCR of the figure and alias matching: RPS6KA4, RPS6KA3, CDK18, CDK14, RPS6KA5, CDK15, CDK16, CDK12, RPS6KA2, MAPK3, CDK9, CDKL3, CDK11B, CDK17, CDK2, CHEK1, RPS6KA1, CDK13, CDK1, CDK6, CDKL4, RPS6KA6, CDK8, CDKL2, CDK19, CDK20, CDK11A, CDK5, CDKL1, CDKL5, MAPK1, CDK4, CDK3, CDK7, CDK10

Caption: Model for the mechanism of Xe-Cdc25A degradation and cell cycle arrest induced by the ERK pathway. On strong activation of the ERK pathway, ERK phosphorylates Xe-Cdc25A on S85 (which normally is phosphorylated by Cdk) and other Ser residues (omitted), whereas the downstream kinase p90rsk phosphorylates Xe-Cdc25A on other multiple Ser residues (which overlap with Chk1 phosphorylation sites). These phosphorylations facilitate ubiquitination of Xe-Cdc25A by SCFβ-TrCP, thereby targeting the phosphatase for degradation and causing cell cycle arrest at interphase. For details, see text. RD, regulatory domain; DDG, DDG motif; CD, catalytic domain.
